MNXR111538: caffeine:oxygen oxidoreductase (N1-demethylating)

Reaction: NADH (MNXM10) + H(+) (MNXM1) + caffeine (MNXM680) + O2 (MNXM735438) = formaldehyde (MNXM1364673) + NAD(+) (MNXM8) + theobromine (MNXM905) + H2O (WATER)
Mass and charge balanced.
Compounds:
- NADH (MNXM10; chebi:57945), C21H27N7O14P2, charge -2, SMILES NC(=O)C1=CN([C@@H]2O[C@H](COP(=O)([O-])OP(=O)([O-])OC[C@H]3O[C@@H](N4C=NC5=C4N=CN=C5N)[C@H](O)[C@@H]3O)[C@@H](O)[C@H]2O)C=CC1
- H(+) (MNXM1; mnx:PROTON), H, charge 1, SMILES [H+]
- caffeine (MNXM680; chebi:27732), C8H10N4O2, charge 0, SMILES CN1C=NC2=C1C(=O)N(C)C(=O)N2C
- O2 (MNXM735438; chebi:15379), O2, charge 0, SMILES O=O
- formaldehyde (MNXM1364673; chebi:16842), CH2O, charge 0, SMILES [H]C([H])=O
- NAD(+) (MNXM8; chebi:57540), C21H26N7O14P2, charge -1, SMILES NC(=O)C1=CC=C[N+]([C@@H]2O[C@H](COP(=O)([O-])OP(=O)([O-])OC[C@H]3O[C@@H](N4C=NC5=C4N=CN=C5N)[C@H](O)[C@@H]3O)[C@@H](O)[C@H]2O)=C1
- theobromine (MNXM905; chebi:28946), C7H8N4O2, charge 0, SMILES CN1C=NC2=C1C(=O)NC(=O)N2C
- H2O (WATER; mnx:WATER), H2O, charge 0, SMILES [H]O[H]
EC numbers: 1.13.12.-; 1.14.13.178 (methylxanthine N(1)-demethylase)

The same reaction in each source database:
- KEGG R07955 (caffeine:oxygen oxidoreductase (N1-demethylating)): Caffeine + NADH + H+ + Oxygen <=> Theobromine + NAD+ + Formaldehyde + H2O
- Rhea 36267: caffeine + NADH + O2 + H(+) = theobromine + formaldehyde + NAD(+) + H2O
- ModelSEED rxn07745 (R07955; caffeine N1-demethylase (NADH); caffeine:oxygen oxidoreductase (N1-demethylating)): NADH + O2 + H+ + Caffeine = H2O + NAD + Formaldehyde + Theobromine
- VMH CFNORN1: O2 + h + Nicotinamide adenine dinucleotide - reduced + Caffeine => Water + Nicotinamide adenine dinucleotide + formaldehyde + 3,7-Dimethylxanthine
